KIF13B (kinesin family member 13B)
Homo sapiens, PhosphoSitePlus regulatory sites

Protein type: Microtubule-binding; Motor
UniProt: Q9NQT8

Modified sites with a known effect (1):
- S1381 phosphorylation: KLSRRSIsSPNVNRL | function: molecular association, regulation; intracellular localization; protein conformation | process: cell growth, inhibited; cytoskeletal reorganization | protein binding: 14-3-3 beta (induced) | note: regulates intramolecular interaction | PMID 20194617
